Factors situated at the interface between the ubiquitin-proteasome and the autophagy-lysosome degradative systems
Relationship between the proteasomal system and autophagy. Alain Lilienbaum. Int J Biochem Mol Biol. 2013;4(1):1-26. PMC3627065, F8

Schematic representation of factors situated at the interface between the ubiquitin-proteasome and the autophagy-lysosome degradative systems. A: Molecular interface between the UPS and autophagy. Misfolded proteins may be degraded preferentially by the UPS or by autophagy, or even by both degradative pathways. The fate of a given protein is dictated first by its altered conformation, and/or by molecular determinants such as exposed hydrophobic amino acids, specific signals (degrons), or N-terminal specific amino acids. These misfolded proteins are then recognized by the front-line detectors constituted of chaperones (Hsp70, Hsc70 or Hsp90) and co-chaperones (Bag1, Bag3, CHIP, HspBP1, HSJ1, etc.) that will attempt to refold it, or will make decisions (triage) about refolding or degrading the substrate protein. For simplicity, the case of Hsp90 has not be treated in this figure (see reference [] for more details). Co-chaperones molecules can display a ubiquitin-ligase activity (CHIP), and recruit ubiquitin-conjugating enzymes such as Ubc4/5, or facilitate binding to the proteasome (Bag1). On the other hand, the co-chaperone Bag3 will favor K63- (Lysine 63) over K48-polyubiquitination (Lysine 48), and direct the substrate protein to autophagic degradation. The tagged protein is usually recognized then by several types of adaptor proteins that bring them to the proteasome or to autophagic vesicle. Certain adaptor proteins, such as p62, can play different roles for both degradative systems. There are proteins involved in the structure or in regulation of one degradative pathway, and are degraded by the second degradative system, that are thus contributing to the cross-talk between both systems (p53, LC3, or proteasome subunits, see text). At a higher level of integration, the degradative pathways are probably coordinated with more general homeostatic programs, such as response to stress factors (the ER stress response is one example of coordination of signaling pathways directing the activity of both degradative pathways). Another example of integrative program concerns the catabolic atrophy in muscles that involves the coordinating action of the FoxO transcription factors on both pathways. B: Energy interface as a possible balance element between UPS and autophagy activities. The UPS requires energy to assemble the proteasomal complex, activate ubiquitin, and unfold the substrate protein. Although the proteasome structure can be switched to an ATP-free one, and certain proteins can be degraded without needing ubiquitination, low levels of ATP may globally reduce the efficiency of this pathway. Conversely, low level of ATP, amino acids (a.a.), glucids or anabolic hormones (insulin, insulin-like growth ractor (IGF-1)) results in the activation of autophagy. Amino acids resulting from protein degradation may either be used for the synthesis of new proteins, sparing thus energy for their de novo synthesis (except for essential amino acids that have to be brought by nutrition), or may be totally degraded through a catabolic pathway to recover new energy.

Text mining of the figure suggests these Homo sapiens genes: BAG1, BAG3, MTOR
